# C1y-C1z:*-C7a:C1y+C1y+C4a-C1y+C1y+C4a
KEGG reaction class RC01646 (atom-type changes at the reaction centre, the different atoms and the matched atoms)

Substrate-product pairs
- Polyneuridine aldehyde / 16-Epivellosimine

Reactions
- Polyneuridine aldehyde + H2O <=> 16-Epivellosimine + CO2 + Methanol (R05825)

Pathways
- Indole alkaloid biosynthesis (rn00901)
- Metabolic pathways (rn01100)
- Biosynthesis of secondary metabolites (rn01110)

Orthologs
- polyneuridine-aldehyde esterase [EC:3.1.1.78] (K08233)
